Organism: Moraxellaceae
Source: RegPrecise 3
Regulator type: RNA regulatory element
Genomes: Psychrobacter arcticum 273-4 (1 genes); Acinetobacter sp. ADP1 (1 genes); Psychrobacter sp. PRwf-1 (4 genes); Acinetobacter baumannii AB0057 (1 genes)

Regulated gene orthologs, most conserved first:
- thiC (Thiamine biosynthesis protein ThiC): 4 of 4 genomes (Psyc_0086, ACIAD0276, PsycPRwf_2272, AB57_0340)
- thiM (Hydroxyethylthiazole kinase (EC 2.7.1.50)): 1 of 4 genomes (PsycPRwf_0830)
- thiE (Thiamin-phosphate pyrophosphorylase (EC 2.5.1.3)): 1 of 4 genomes (PsycPRwf_0829)
- thiD (Phosphomethylpyrimidine kinase (EC 2.7.4.7)): 1 of 4 genomes (PsycPRwf_0828)

Regulog: TPP - Moraxellaceae
Biological process: Thiamine biosynthesis
Effector: Thiamine pyrophosphate
Regulator family: RF00059
